vacuolar protein sorting-associated protein 26A/B
KEGG ortholog K18466
Symbol: VPS26A_B, PEP8

[Pathways]
  Lysosome (map04142)
  Endocytosis (map04144)

[Functional classification]
  KEGG Orthology (KO) > Brite Hierarchies > Protein families: genetic information processing > Membrane trafficking
  Membrane trafficking > Endosome - Golgi transport > Rab GTPases and associated proteins > Retromer subcomplex

[Genes in model organisms]
  Homo sapiens (human): VPS26B, VPS26A
  Mus musculus (house mouse): Vps26a, Vps26b
  Drosophila melanogaster (fruit fly): Vps26
  Caenorhabditis elegans (nematode): vps-26
  Saccharomyces cerevisiae (budding yeast): PEP8
  Arabidopsis thaliana (thale cress): VPS26B, VPS26A
  Rattus norvegicus (rat): Vps26b, Vps26a
  Danio rerio (zebrafish): vps26a, vps26b, vps26bl
  Schizosaccharomyces pombe (fission yeast): vps26
  Oryza sativa japonica (Japanese rice): 4350961, 4352271

[Cross-references]
  TC: 9.A.3.1.1 9.A.63.1.1

[References]
  Verges M et al. The mammalian retromer regulates transcytosis of the polymeric immunoglobulin receptor. Nat Cell Biol 6:763-9 (2004) doi:10.1038/ncb1153
  Cui TZ et al. A CDC25 family protein phosphatase gates cargo recognition by the Vps26 retromer subunit. Elife 6:e24126 (2017) doi:10.7554/eLife.24126
